A KEGG module

Required orthologs, block by block
1. complex of RNA-binding protein 8A (RBM8A, Y14, K12876) + protein mago nashi (MAGOH, K12877) + protein CASC3 (CASC3, MLN51, K14323) + ATP-dependent RNA helicase (EIF4A3, FAL1, K13025) + histone deacetylase complex subunit SAP18 (SAP18, K14324) + pinin (PNN, K13114) + apoptotic chromatin condensation inducer in the nucleus (ACIN1, ACINUS, K12875) + RNA-binding protein with serine-rich domain 1 (RNPS1, K14325) + THO complex subunit 4 (THOC4, ALYREF, K12881) + ATP-dependent RNA helicase UAP56/SUB2 (DDX39B, UAP56, K12812) + serine/arginine repetitive matrix protein 1 (SRRM1, SRM160, K13171) + NTF2-related export protein 1/2 (NXT1_2, P15, K14285) + regulator of nonsense transcripts 1 (UPF1, RENT1, K14326) + regulator of nonsense transcripts 2 (UPF2, RENT2, K14327) + regulator of nonsense transcripts 3 (UPF3, RENT3, K14328) Genes: human 101060541, RBM8A, MAGOH, MAGOHB, CASC3, EIF4A3, SAP18, PNN, ACIN1, RNPS1, ALYREF, DDX39B, SRRM1, NXT1, NXT2, UPF1, UPF2, UPF3B, UPF3A; budding yeast FAL1, YRA1, SUB2, NAM7, NMD2, UPF3; Arabidopsis Y14, MAGO, AT1G51380, EIF4A-III, SAP18, AT1G15200, AT4G39680, SR45, AT1G66260, AT5G02530, ALY4, AT5G59950, UAP56a, UAP56b, AT2G29210, LBA1, AT2G39260, UPF3.

Logical definition
K12876+K12877+K14323+K13025+K14324+K13114+K12875+K14325+K12881+K12812+K13171+K14285+K14326+K14327+K14328

The module described above: Exon junction complex (EJC)
KEGG module M00430
Type: Structural complex
This entry has been withdrawn from the current release.
